Organism: Homo sapiens
Source: CORUM
Cell line: LNCaP cells
Purification: two hybrid
Reference: PMID 16914734

Subunits (3):
- AR (androgen receptor): Androgen receptor
- HDAC1 (histone deacetylase 1): Histone deacetylase 1
- RCHY1 (ring finger and CHY zinc finger domain containing 1): RING finger and CHY zinc finger domain-containing protein 1

Complex: AR-HDAC1-RCHY1 complex
RCHY1 (PIRH2) interacts directly with the androgen receptor (AR) and HDAC1. RCHY1 enhances AR-mediated transcription by reducing HDAC1 protein levels and inhibition of HDAC1-mediated transcriptional repression. RCHY1 is recruited to androgen responsive elements (AREs) in AR target genes and is required for optimal expression of these genes.
Synonyms: AR-HDAC1-PIRH2 complex
Functions: nucleus; response to testosterone; positive regulation of DNA-templated transcription; cellular response to steroid hormone stimulus
Disease: Overexpression of RCHY1 (PIRH2) protein was detected in 73 of 82 (89%) resected prostate cancers, with a strong correlation between increased RCHY1 expression and aggressive disease.
Drugs: Using luciferase reporter gene assays in LNCaP cells, it was shown that (the non-FDA approved drug) metribolone (R1881) increases the transcription activity of the AR-HDAC1-RCHY1 complex (PMID: 16914734).
